Possible Homo sapiens genes, matched automatically to the figure's text: FLT3, ERBB2, GRB2, ETS1, CDK4, CCND1
Possible Mus musculus genes, matched automatically to the figure's text: Flt3, Erbb2, Grb2, Myc, Ets1, Cdk4, Ccnd1

Caption: Schematic of the MAPK signaling pathway. This figure shows the important cascades associated with the MAPK signaling pathway that involves in angiogenesis and cancer cell proliferation. The proteins marked in red represent the potential targets of erianin predicted in this study. The reported signaling pathways involved in anticancer mechanisms of erianin are framed in gray.
Paper: Anticancer Activity of Erianin: Cancer-Specific Target Prediction Based on Network Pharmacology. Lili Yan, et al. Front Mol Biosci. 2022;9:862932. PMC8968680, F3
Pathway figure: Anticancer Activity of Erianin: Cancer-Specific Target Prediction Based on Network Pharmacology
